Cytochalasin B
Danio rerio, Comparative Toxicogenomics Database, MeSH D003571

Effects on cell and tissue processes:
- Cytochalasin B results in increased negative regulation of actin filament polymerization, in Embryonic Structures, Egg Yolk (PMID 31385694)
